Curated chemical-gene interactions, Comparative Toxicogenomics Database
Organism: Chrysemys picta

Interactions in context:
- the compound inhibits the reaction [[6-fluorotestosterone co-treated with Norgestrel] binds to and results in increased activity of AR protein] (PMID 33049310)

Compound: S-methyl benzo(1,2,3)thiadiazole-7-carbothioate (MeSH C099403)
